Relations of Homo sapiens HNRNPA1L3 in Comparative Toxicogenomics Database, through Pathway Commons

HNRNPA1L3 is affected by aristolochic acid A [PMID 33212167]; bisphenol A [PMID 33670352].